A drug group

## Class
* Neuropsychiatric agent
* DG01478  Dopamine antagonist
* DG01474  Dopamine D2-receptor antagonist
* Metabolizing enzyme substrate
* DG01892  CYP1A2 substrate
* DG01644  CYP2D6 substrate
* DG01633  CYP3A/CYP3A4 substrate
* DG02913  CYP3A4 substrate

The drug group described above: Loxapine
KEGG drug group DG00897

## Members
* D02340  Loxapine (USAN/INN)
* D00794  Loxapine succinate (USP)  <US>
* D08148  Loxapine hydrochloride

## Comment
* ATC code: N05AH01
